P53–p21–DREAM–E2F/CHR pathway
Cell cycle arrest through indirect transcriptional repression by p53: I have a DREAM. Kurt Engeland. Cell Death Differ. 2018 Jan;25(1):114-132. PMC5729532, Figure 3

The p53–p21–DREAM–E2F/CHR pathway. Indirect p53-dependent repression through DREAM. Induction of p53 leads to downregulation of genes. This regulation is indirect as p53 does not bind to the regulated genes. Instead, induction of p21/CDKN1A expression by p53 causes hypophosphorylation of p107 and p130. Hypophosphorylation of these pRB-related pocket proteins facilitates DREAM formation. DREAM complexes then displace the activating complexes FOXM1–B-MYB-MuvB (FOXM1-MMB) and E2F1-3/DP on the target promoters. (In the figure, LIN54 is the only labeled MuvB component.) Overall, this switch causes previously activated genes to be indirectly downregulation by p53

Possible Homo sapiens genes, matched automatically to the figure's text: CDKN1A, FOXM1, E2F4, E2F5, E2F1, E2F2, E2F3
